Global developmental delay, absent or hypoplastic corpus callosum, and dysmorphic facies
KEGG disease H02376
Category: Congenital malformation

Global developmental delay, absent or hypoplastic corpus callosum, and dysmorphic facies (GDACCF) is a syndromic intellectual disability with corpus callosum anomalies and short stature as shared features. It may be accompanied by microcephaly, feeding problems, and variable facial features. Truncating de novo mutations in the Kruppel-type zinc-finger gene ZNF148 have been reported in patients.

Genes
* ZNF148 (zinc finger protein 148)

Classification
* Human diseases in ICD-11 classification > 20 Developmental anomalies > Multiple developmental anomalies or syndromes > LD2F  Syndromes with multiple structural anomalies, without predominant body system involvement

Cross-references
* ICD-11: LD2F.1Y
* OMIM: 617260

References
* Stevens SJ et al. Truncating de novo mutations in the Kruppel-type zinc-finger gene ZNF148 in patients with corpus callosum defects, developmental delay, short stature, and dysmorphisms. Genome Med 8:131 (2016) doi:10.1186/s13073-016-0386-9
